(R)-pantothenate biosynthesis in Streptococcus pyogenes serotype M6 (strain ATCC BAA-946 / MGAS10394)

Class: Cofactor biosynthesis

Sub-pathway: (R)-pantoate from 3-methyl-2-oxobutanoate
Step 2 of 2: 2-dehydropantoate 2-reductase, gene apbA (M6_Spy0678), UniProt Q5XCQ0, EC 1.1.1.169
  (R)-pantoate + NADP(+) = 2-dehydropantoate + NADPH + H(+) [RHEA:16233]
  Location: Cytoplasm
  Evidence for the pathway: by similarity
